4-hydroxybenzoate polyprenyltransferase
Rhea reaction RHEA:44504

Enzyme classification: EC 2.5.1.39, 4-hydroxybenzoate polyprenyltransferase
Equation: an all-trans-polyprenyl diphosphate + 4-hydroxybenzoate = a 4-hydroxy-3-(all-trans-polyprenyl)benzoate + diphosphate
Participants:
- an all-trans-polyprenyl diphosphate: POLYMER:9564; formula HO7P2(C5H8)n, charge (-3)(0)n; polymer of CHEBI:58914
- 4-hydroxybenzoate: CHEBI:17879; formula C7H5O3, charge -1; SMILES O=C([O-])c1ccc(O)cc1
- a 4-hydroxy-3-(all-trans-polyprenyl)benzoate: POLYMER:9514; formula C7H5O3(C5H8)n, charge (-1)(0)n; polymer of CHEBI:78396
- diphosphate [diphosphate(3−)]: CHEBI:33019; formula HO7P2, charge -3; SMILES O=P([O-])([O-])OP(=O)([O-])O
Status: approved, chemically balanced.
Gene Ontology function: GO:0008412 4-hydroxybenzoate polyprenyltransferase activity
Cross-references: KEGG R05000; MetaCyc RXN-11368
General form of 5 reaction(s):
- all-trans-nonaprenyl diphosphate + 4-hydroxybenzoate = 4-hydroxy-3-(all-trans-nonaprenyl)benzoate + diphosphate (RHEA:17709)
- all-trans-octaprenyl diphosphate + 4-hydroxybenzoate = 4-hydroxy-3-(all-trans-octaprenyl)benzoate + diphosphate (RHEA:27782)
- all-trans-hexaprenyl diphosphate + 4-hydroxybenzoate = 4-hydroxy-3-(all-trans-hexaprenyl)benzoate + diphosphate (RHEA:44556)
- all-trans-heptaprenyl diphosphate + 4-hydroxybenzoate = 4-hydroxy-3-(all-trans-heptaprenyl)benzoate + diphosphate (RHEA:44560)
- all-trans-decaprenyl diphosphate + 4-hydroxybenzoate = 4-hydroxy-3-(all-trans-decaprenyl)benzoate + diphosphate (RHEA:44564)

Enzymes curated in Swiss-Prot (12 proteins, 12 organisms):
- Homo sapiens (Human): COQ2, 4-hydroxybenzoate polyprenyltransferase, mitochondrial (Q96H96; physiological direction left-to-right; experimental; PMID:15153069, PMID:16400613, PMID:17374725, PMID:20526342, PMID:27493029)
- Schizosaccharomyces pombe (strain 972 / ATCC 24843) (Fission yeast): ppt1, 4-hydroxybenzoate polyprenyltransferase, mitochondrial (Q10252; experimental; PMID:11092853)
- Aedes aegypti (Yellowfever mosquito) (Culex aegypti): coq2, 4-hydroxybenzoate polyprenyltransferase, mitochondrial (Q16QL3; by sequence model)
- Arabidopsis thaliana (Mouse-ear cress): PPT1, 4-hydroxybenzoate polyprenyltransferase, mitochondrial (Q93YP7; by sequence model)
- Bos taurus (Bovine): COQ2, 4-hydroxybenzoate polyprenyltransferase, mitochondrial (Q2KIQ4; physiological direction left-to-right; by similarity)
- Caenorhabditis elegans: coq-2, 4-hydroxybenzoate polyprenyltransferase, mitochondrial (Q8I7J4; by sequence model)
- Dictyostelium discoideum (Social amoeba): coq2, 4-hydroxybenzoate polyprenyltransferase, mitochondrial (Q54U71; by sequence model)
- Drosophila melanogaster (Fruit fly): Coq2, 4-hydroxybenzoate polyprenyltransferase, mitochondrial (Q9VHS7; by sequence model)
- Drosophila pseudoobscura pseudoobscura (Fruit fly): Coq2, 4-hydroxybenzoate polyprenyltransferase, mitochondrial (Q298G6; by sequence model)
- Mus musculus (Mouse): Coq2, 4-hydroxybenzoate polyprenyltransferase, mitochondrial (Q66JT7; physiological direction left-to-right; curator inference; PMID:20526342)
- Rattus norvegicus (Rat): Coq2, 4-hydroxybenzoate polyprenyltransferase, mitochondrial (Q499N4; physiological direction left-to-right; curator inference; PMID:20526342)
- Saccharomyces cerevisiae (strain ATCC 204508 / S288c) (Baker's yeast): COQ2, 4-hydroxybenzoate polyprenyltransferase, mitochondrial (P32378; curator inference; PMID:1740455)

Literature: PMID:17482885, PMID:16501255, PMID:24911838, PMID:15153069, PMID:1740455
